Sphingolipids
=============

SwissLipids category SLM:000000525.
Abbreviation: SL
Parent class: Lipid
ChEBI: CHEBI:26739
Subclasses: Ceramides and derivatives; Glycosphingolipids; Phosphosphingolipids; Sphingoid bases and derivatives